# PadR family transcriptional regulator, phenolic acid-responsive transcriptional regulator
KEGG ortholog K26739
Symbol: padR

[Genes in model organisms]
  Bacillus subtilis subsp. subtilis 168: padR
